Complex: High-throughput cluster 393
Organism: Saccharomyces cerevisiae S288C
Source: YHTP2008, clusters from affinity purification and mass spectrometry

Subunits:
1. CRT10
2. RTT101

Related known complex: Roc1p-dependent E3 ubiquitin ligase complex